Lipoteichoic acid content (cpd15670) in ModelSEED biochemistry

Formed in:
- 0.004866 Palmitoyllipoteichoic acid (n=24), linked, unsubstituted + 0.001122 Myristoyllipoteichoic acid (n=24), linked, unsubstituted + 0.001761 Stearoyllipoteichoic acid (n=24), linked, unsubstituted + 0.003687 Isoheptadecanoyllipoteichoic acid (n=24), linked, unsubstituted + 0.008667 Anteisoheptadecanoyllipoteichoic acid (n=24), linked, unsubstituted + 0.0005365 Isotetradecanoyllipoteichoic acid (n=24), linked, unsubstituted + 0.009356 Isopentadecanoyllipoteichoic acid (n=24), linked, unsubstituted + 0.01585 Anteisopentadecanoyllipoteichoic acid (n=24), linked, unsubstituted + 0.002264 Isohexadecanoyllipoteichoic acid (n=24), linked, unsubstituted + 0.002269 Palmitoyllipoteichoic acid (n=24), linked, glucose substituted + 0.0005201 Myristoyllipoteichoic acid (n=24), linked, glucose substituted + 0.0008257 Stearoyllipoteichoic acid (n=24), linked, glucose substituted + 0.001724 Isoheptadecanoyllipoteichoic acid (n=24), linked, glucose substituted + 0.004053 Anteisoheptadecanoyllipoteichoic acid (n=24), linked, glucose substituted + 0.0002488 Isotetradecanoyllipoteichoic acid (n=24), linked, glucose substituted + 0.00435 Isopentadecanoyllipoteichoic acid (n=24), linked, glucose substituted + 0.00737 Anteisopentadecanoyllipoteichoic acid (n=24), linked, glucose substituted + 0.001056 Isohexadecanoyllipoteichoic acid (n=24), linked, glucose substituted + 0.002032 Palmitoyllipoteichoic acid (n=24), linked, N-acetyl-D-glucosamine + 0.0004655 Myristoyllipoteichoic acid (n=24), linked, N-acetyl-D-glucosamine + 0.0007401 Stearoyllipoteichoic acid (n=24), linked, N-acetyl-D-glucosamine + 0.001545 Isoheptadecanoyllipoteichoic acid (n=24), linked, N-acetyl-D-glucosamine + 0.003631 Anteisoheptadecanoyllipoteichoic acid (n=24), linked, N-acetyl-D-glucosamine + 0.0002227 Isotetradecanoyllipoteichoic acid (n=24), linked, N-acetyl-D-glucosamine + 0.003895 Isopentadecanoyllipoteichoic acid (n=24), linked, N-acetyl-D-glucosamine + 0.006599 Anteisopentadecanoyllipoteichoic acid (n=24), linked, N-acetyl-D-glucosamine + 0.0009457 Isohexadecanoyllipoteichoic acid (n=24), linked, N-acetyl-D-glucosamine + 0.006441 Palmitoyllipoteichoic acid (n=24), linked, D-alanine substituted + 0.00148 Myristoyllipoteichoic acid (n=24), linked, D-alanine substituted + 0.002339 Stearoyllipoteichoic acid (n=24), linked, D-alanine substituted + 0.004889 Isoheptadecanoyllipoteichoic acid (n=24), linked, D-alanine substituted + 0.01149 Anteisoheptadecanoyllipoteichoic acid (n=24), linked, D-alanine substituted + 0.0007078 Isotetradecanoyllipoteichoic acid (n=24), linked, D-alanine substituted + 0.01236 Isopentadecanoyllipoteichoic acid (n=24), linked, D-alanine substituted + 0.02094 Anteisopentadecanoyllipoteichoic acid (n=24), linked, D-alanine substituted + 0.002997 Isohexadecanoyllipoteichoic acid (n=24), linked, D-alanine substituted <=> Lipoteichoic acid content (rxn10200)
Consumed in:
- 1.25e-05 tcam + 0.000168 Peptidoglycan polymer (n subunits) + 1.99e-05 glycerol teichoic acid (n=45), linked, unsubstituted + 1.44e-05 glycerol teichoic acid (n=45), linked, D-ala substituted + 1.07e-05 glycerol teichoic acid (n=45), linked, glucose substituted + 0.167 Lipoteichoic acid content <=> 0.000213 Peptidoglycan polymer (n-1 subunits) + Gram positive cell wall (rxn11923)